HMG20A (Homo sapiens): relations recorded in Comparative Toxicogenomics Database

HMG20A is affected by 2-palmitoylglycerol [PMID 37199045]; FR900359 [PMID 37730182]; Lactic Acid [PMID 30851411]; Zinc deficiency [PMID 18593933]; atrazine [PMID 22378314]; bisphenol A [PMID 31601247]; cyclosporin A [PMID 20106945]; doxorubicin [PMID 29803840]; fulvestrant [PMID 31601247]; ivermectin [PMID 32959892]; ozone [PMID 35430440]; paracetamol [PMID 21420995]; valproic acid [PMID 19101580, 23179753, 25979313, 28001369].